Biosynthesis of S1P
Roles of sphingosine-1-phosphate signaling in cancer. Peng Wang, et al. Cancer Cell Int. 2019;19:295. PMC6857321, Fig. 1

Biosynthesis of S1P. S1P is generated from sphingosine (SPH) by two sphingosine kinases (SphK1 and SphK2) in the catabolic pathway. SphK1 mainly exists in the cytosol, but SphK2 exists in the nuclei and mitochondria. S1P produced by SphK1 is exported to the extracellular space, where it exerts various functions associated with cancer via S1P receptor (S1PR). S1P produced by SphK2 is thought to play important roles in intracellular functions

Possible Homo sapiens genes, matched automatically to the figure's text: MBTPS1, S1PR5, S1PR1, S1PR3, S1PR4, S1PR2, SPHK1, SPHK2
